Tramadol
Homo sapiens, Comparative Toxicogenomics Database, MeSH D014147

Tramadol results in decreased expression of mRNA:
- CKB, LDHA, NDUFS1 (PMID 27317026)

Tramadol affects the activity of protein:
- CASP3 (PMID 27317026)

Tramadol results in decreased activity of protein:
- CYP17A1 (PMID 29100959)

Tramadol results in increased expression of mRNA:
- PDK3 (PMID 27317026)

Interactions in context:
- CYP2D6 affects the susceptibility to Tramadol (PMID 31173123)
- CYP2D6 gene mutant form affects the metabolism of Tramadol (PMID 12191703)
- CYP2D6 gene mutant form results in increased metabolism of Tramadol (PMID 18204346)
- CYP2D6 gene mutant form results in increased susceptibility to Tramadol (PMID 18204346)
- CYP2D6 gene polymorphism affects the metabolism of and affects the susceptibility to Tramadol (PMID 29555325)
- CYP2D6 gene polymorphism affects the metabolism of Tramadol (PMID 17570739, 18520597)
- CYP2D6 gene polymorphism affects the susceptibility to Tramadol (PMID 16497087)
- CYP2D6 gene polymorphism results in decreased susceptibility to Tramadol (PMID 16960721)
- CYP2D6 protein affects the susceptibility to Tramadol (PMID 16960721)
- CYP2D6 protein results in decreased methylation of Tramadol (PMID 14624403, 17361124, 17470523)
- CYP2D6 protein results in increased metabolism of and results in increased activity of Tramadol (PMID 18204346)
- [CYP2D6 protein results in increased metabolism of and results in increased activity of Tramadol] which results in increased chemical synthesis of O-demethyltramadol (PMID 18204346)
- CYP2D6 protein results in increased metabolism of Tramadol (PMID 18520597, 18713907, 29555325)
- Tramadol inhibits the reaction [SLC47A1 protein results in increased uptake of 1-Methyl-4-phenylpyridinium] (PMID 22419765)
- Tramadol inhibits the reaction [SLC47A2 protein results in increased uptake of 1-Methyl-4-phenylpyridinium] (PMID 22419765)

Effects on cell and tissue processes:
- Tramadol results in decreased ATP biosynthetic process, in Cell Line, Tumor (PMID 27317026)
- Tramadol results in increased cell death, in Cell Line, Tumor (PMID 27317026)
- Tramadol results in increased glucose import, in Cell Line, Tumor (PMID 27317026)
- [Tramadol results in decreased activity of CYP17A1 protein] which results in increased negative regulation of lyase activity (PMID 29100959)
- [Tramadol results in decreased activity of CYP17A1 protein] which results in increased negative regulation of monooxygenase activity (PMID 29100959)
- Tramadol results in increased negative regulation of steroid hormone biosynthetic process, in Adrenal Cortex, Cell Line, Tumor (PMID 29100959)
- [Tramadol results in increased negative regulation of steroid hormone biosynthetic process] which results in decreased abundance of 17-alpha-Hydroxypregnenolone, in Adrenal Cortex, Cell Line, Tumor (PMID 29100959)
- [Tramadol results in increased negative regulation of steroid hormone biosynthetic process] which results in decreased abundance of 17-alpha-Hydroxyprogesterone, in Adrenal Cortex, Cell Line, Tumor (PMID 29100959)
- [Tramadol results in increased negative regulation of steroid hormone biosynthetic process] which results in decreased abundance of Androstenedione, in Adrenal Cortex, Cell Line, Tumor (PMID 29100959)
- [Tramadol results in increased negative regulation of steroid hormone biosynthetic process] which results in decreased abundance of Cortisone, in Adrenal Cortex, Cell Line, Tumor (PMID 29100959)
- [Tramadol results in increased negative regulation of steroid hormone biosynthetic process] which results in decreased abundance of Cortodoxone, in Adrenal Cortex, Cell Line, Tumor (PMID 29100959)
- [Tramadol results in increased negative regulation of steroid hormone biosynthetic process] which results in decreased abundance of Dehydroepiandrosterone, in Adrenal Cortex, Cell Line, Tumor (PMID 29100959)
- [Tramadol results in increased negative regulation of steroid hormone biosynthetic process] which results in decreased abundance of Desoxycorticosterone, in Adrenal Cortex, Cell Line, Tumor (PMID 29100959)
- [Tramadol results in increased negative regulation of steroid hormone biosynthetic process] which results in decreased abundance of Estradiol, in Adrenal Cortex, Cell Line, Tumor (PMID 29100959)
- [Tramadol results in increased negative regulation of steroid hormone biosynthetic process] which results in decreased abundance of Estrone, in Adrenal Cortex, Cell Line, Tumor (PMID 29100959)
- [Tramadol results in increased negative regulation of steroid hormone biosynthetic process] which results in decreased abundance of Pregnenolone, in Adrenal Cortex, Cell Line, Tumor (PMID 29100959)
- [Tramadol results in increased negative regulation of steroid hormone biosynthetic process] which results in decreased abundance of Progesterone, in Adrenal Cortex, Cell Line, Tumor (PMID 29100959)
- [Tramadol results in increased negative regulation of steroid hormone biosynthetic process] which results in decreased abundance of Testosterone, in Adrenal Cortex, Cell Line, Tumor (PMID 29100959)
